EC 3.6.1.21: ADP-sugar diphosphatase (BRENDA)
Reaction: ADP-sugar + H2O = AMP + alpha-D-aldose 1-phosphate
Class: Hydrolases > Acting on acid anhydrides > In phosphorus-containing anhydrides
Synonyms: adenosine 5'-diphosphosugar pyrophosphatase, adenosine diphosphate sugar pyrophosphatase, adenosine diphosphate-glucose pyrophosphatase, adenosine diphosphosugar pyrophosphatase, ADP sugar pyrophosphatase, ADP-ribose pyrophosphatase, ADPsugar pyrophosphatase, AspP, ASPPase
BRENDA pathways: d-mannose degradation; purine metabolism
KEGG pathways: Biosynthesis of secondary metabolites; Fructose and mannose metabolism; Nicotinate and nicotinamide metabolism; Purine metabolism; Starch and sucrose metabolism
MetaCyc pathways: NAD salvage (plants); NAD salvage pathway I (PNC VI cycle); NAD salvage pathway II (PNC IV cycle); NAD salvage pathway III (to nicotinamide riboside)

Protein in Escherichia coli: strain ATCC 12793 [Glaser 1967]; studied in [Melo 1966, Moreno-Bruna 2001]
Natural substrates and products in Escherichia coli: ADP-sugar + H2O -> AMP + sugar phosphate [Glaser 1967, Melo 1966]; the enzyme may play a pivotal role in controlling the gluconeogenic process and in interconnecting gluconeogenesis with other metabolic pathways [Moreno-Bruna 2001]
Substrates and products in Escherichia coli: ADP-glucose + H2O -> AMP + alpha-D-glucose 1-phosphate [Moreno-Bruna 2001]; ADP-mannose + H2O -> AMP + alpha-D-mannose 1-phosphate [Moreno-Bruna 2001]; ADP-ribose + H2O -> AMP + alpha-D-ribose 1-phosphate [Moreno-Bruna 2001]; no activity with UDPglucose, CDPglucose, GDPmannose, adenosine 5'-phosphosulfate, diphosphate, synthetic phosphodiester bonds containing compounds such as p-nitrophenylphosphate, sugar phosphates and nucleoside mono-, di- and triphosphates [Moreno-Bruna 2001]
Metals and ions in Escherichia coli: Mg2+ [Glaser 1967, Melo 1966]
Inhibitors (-) in Escherichia coli: intracellular inhibitor (can be destroyed by heating up to 58°C for a few min, inhibitor is resistant towards RNAse and DNAse and detectable at 280 nm) [Melo 1966]; 3-Phosphoglyceric acid [Moreno-Bruna 2001]; ADP [Moreno-Bruna 2001]; AMP [Moreno-Bruna 2001]; ATP [Moreno-Bruna 2001]; diphosphate [Moreno-Bruna 2001]; no substantial inhibition by orthophosphate [Moreno-Bruna 2001]
KM in Escherichia coli: 0.125 mM for ADP-ribose (pH 7.5) [Moreno-Bruna 2001]; 0.167 mM for ADP-glucose (pH 7.5) [Moreno-Bruna 2001]; 0.183 mM for ADP-mannose (pH 7.5) [Moreno-Bruna 2001]
Specific activity in Escherichia coli: 0.7 µmol/min/mg (ADP-Glc with partially purified enzyme) [Melo 1966]; 6.6-7.2 µmol/min/mg (ADP-Glc as substrate) [Melo 1966]; 9.511 µmol/min/mg [Moreno-Bruna 2001]
Localisation in Escherichia coli: soluble [Glaser 1967]; periplasm [Melo 1966]
Subunits in Escherichia coli: dimer (2 * 26000, SDS-PAGE) [Moreno-Bruna 2001]
Molecular weight in Escherichia coli: 26000 Da (2 * 26000, SDS-PAGE) [Moreno-Bruna 2001]; 40000-50000 Da (gel filtration) [Moreno-Bruna 2001]
pH optimum in Escherichia coli: 7-8 [Melo 1966]
pH range in Escherichia coli: 5 (no activity even in presence of Mg2+ or Co2+) [Glaser 1967]
Temperature range in Escherichia coli: 58 °C (activation of the enzyme by inactivating an intracellular inhibitor) [Melo 1966]
Purification in Escherichia coli: partial purification together with UDP-sugar pyrophosphatase [Glaser 1967]
Names used in Escherichia coli: adenosine diphosphate sugar pyrophosphatase [Moreno-Bruna 2001]; ASPPase [Moreno-Bruna 2001]

Protein in Oryctolagus cuniculus: studied in [Providenzia 1968]
Natural substrates and products in Oryctolagus cuniculus: ADP-sugar + H2O -> AMP + sugar phosphate [Providenzia 1968]
Substrates and products in Oryctolagus cuniculus: ADP-Glc + H2O -> AMP + Glc-1-phosphate [Providenzia 1968]; ADP-Man + H2O -> AMP + Man-1-phosphate [Providenzia 1968]; ADP-Rib + H2O -> AMP + Rib-5-phosphate [Providenzia 1968]; FAD + H2O -> AMP + FMN (very poor substrate) [Providenzia 1968]; NAD+ + H2O -> AMP + NMN (very poor substrate) [Providenzia 1968]
Metals and ions in Oryctolagus cuniculus: Mg2+ (divalent cation required for full activity, Mg2+ at concentration of 0.4 mM most effective) [Providenzia 1968]
Inhibitors (-) in Oryctolagus cuniculus: ADP (Ki: 0.075 mM) [Providenzia 1968]; ATP (Ki: 0.165 mM) [Providenzia 1968]
KM in Oryctolagus cuniculus: 0.29 mM for ADP-Glc [Providenzia 1968]; 1.3 mM for ADP-Rib [Providenzia 1968]
Source tissue in Oryctolagus cuniculus: brain [Providenzia 1968]; kidney [Providenzia 1968]; liver [Providenzia 1968]; mammary gland [Providenzia 1968]
pH optimum in Oryctolagus cuniculus: 7.8-8.4 (with ADP-Glc as substrate) [Providenzia 1968]
Purification in Oryctolagus cuniculus: partial [Providenzia 1968]

Protein in Rattus norvegicus: studied in [Providenzia 1968]
Natural substrates and products in Rattus norvegicus: ADP-sugar + H2O -> AMP + sugar phosphate [Providenzia 1968]
Substrates and products in Rattus norvegicus: ADP-Glc + H2O -> AMP + Glc-1-phosphate [Providenzia 1968]; ADP-Man + H2O -> AMP + Man-1-phosphate [Providenzia 1968]; ADP-Rib + H2O -> AMP + Rib-5-phosphate [Providenzia 1968]; FAD + H2O -> AMP + FMN (very poor substrate) [Providenzia 1968]; NAD+ + H2O -> AMP + NMN (very poor substrate) [Providenzia 1968]
Metals and ions in Rattus norvegicus: Mg2+ (divalent cation required for full activity, Mg2+ at concentration of 0.4 mM most effective) [Providenzia 1968]
Inhibitors (-) in Rattus norvegicus: ADP (Ki: 0.075 mM) [Providenzia 1968]; ATP (Ki: 0.165 mM) [Providenzia 1968]
KM in Rattus norvegicus: 0.29 mM for ADP-Glc [Providenzia 1968]; 1.3 mM for ADP-Rib [Providenzia 1968]
Source tissue in Rattus norvegicus: brain [Providenzia 1968]; kidney [Providenzia 1968]; mammary gland [Providenzia 1968]
pH optimum in Rattus norvegicus: 7.8-8.4 (with ADP-Glc as substrate) [Providenzia 1968]
Purification in Rattus norvegicus: partial [Providenzia 1968]

Protein in Bos taurus: studied in [Providenzia 1968]
Natural substrates and products in Bos taurus: ADP-sugar + H2O -> AMP + sugar phosphate [Providenzia 1968]
Substrates and products in Bos taurus: ADP-Glc + H2O -> AMP + Glc-1-phosphate [Providenzia 1968]; ADP-Man + H2O -> AMP + Man-1-phosphate [Providenzia 1968]; ADP-Rib + H2O -> AMP + Rib-5-phosphate [Providenzia 1968]; FAD + H2O -> AMP + FMN (very poor substrate) [Providenzia 1968]; NAD+ + H2O -> AMP + NMN (very poor substrate) [Providenzia 1968]
Metals and ions in Bos taurus: Mg2+ (divalent cation required for full activity, Mg2+ at concentration of 0.4 mM most effective) [Providenzia 1968]
Inhibitors (-) in Bos taurus: ADP (Ki: 0.075 mM) [Providenzia 1968]; ATP (Ki: 0.165 mM) [Providenzia 1968]
KM in Bos taurus: 0.29 mM for ADP-Glc [Providenzia 1968]; 1.3 mM for ADP-Rib [Providenzia 1968]
Source tissue in Bos taurus: liver [Providenzia 1968]
pH optimum in Bos taurus: 7.8-8.4 (with ADP-Glc as substrate) [Providenzia 1968]
Purification in Bos taurus: partial [Providenzia 1968]

Protein in Salmonella enterica subsp. enterica serovar Typhimurium: studied in [Glaser 1967]
Natural substrates and products in Salmonella enterica subsp. enterica serovar Typhimurium: ADP-sugar + H2O -> AMP + sugar phosphate [Glaser 1967]
Substrates and products in Salmonella enterica subsp. enterica serovar Typhimurium: ADP-glucose + H2O -> AMP + alpha-D-glucose 1-phosphate [Glaser 1967]; GDP-Glc + H2O -> GMP + Glc-1-phosphate (very poor substrate) [Glaser 1967]; GDP-Man + H2O -> GMP + Man-1-phosphate (very poor substrate) [Glaser 1967]
Metals and ions in Salmonella enterica subsp. enterica serovar Typhimurium: Mg2+ [Glaser 1967]
KM in Salmonella enterica subsp. enterica serovar Typhimurium: 1.9 mM for ADP-glucose [Glaser 1967]; 40 mM for GDP-Man (same Km for GDP-Glc and GDP-Man) [Glaser 1967]; 40 mM for GDP-Glc (same Km for GDP-Glc and GDP-Man) [Glaser 1967]
Localisation in Salmonella enterica subsp. enterica serovar Typhimurium: soluble [Glaser 1967]

Protein in Salmonella weslaco: studied in [Melo 1966]
Natural substrates and products in Salmonella weslaco: ADP-sugar + H2O -> AMP + sugar phosphate [Melo 1966]
Metals and ions in Salmonella weslaco: Mg2+ [Melo 1966]
Inhibitors (-) in Salmonella weslaco: intracellular inhibitor (can be destroyed by heating up to 58°C for a few min, inhibitor is resistant towards RNAse and DNAse and detectable at 280 nm) [Melo 1966]
Localisation in Salmonella weslaco: periplasm [Melo 1966]
pH optimum in Salmonella weslaco: 7-8 [Melo 1966]
Temperature range in Salmonella weslaco: 58 °C (activation of the enzyme by inactivating an intracellular inhibitor) [Melo 1966]

Protein in Escherichia coli BL21(DE3): studied in [Moran-Zorzano 2008]
Substrates and products in Escherichia coli BL21(DE3): ADP-alpha-D-glucose + H2O -> AMP + alpha-D-glucose 1-phosphate [Moran-Zorzano 2008]
Activators (+) in Escherichia coli BL21(DE3): D-glucose-1,6-bisphosphate (AspP activity is strongly enhanced by D-glucose-1,6-bisphosphate) [Moran-Zorzano 2008]
Localisation in Escherichia coli BL21(DE3): cytoplasm [Moran-Zorzano 2008]; membrane (AspP binds to cell membranes as the bacterial population density increases, 30% of the total enzyme remaining membrane associated as glycogen depletes during the stationary phase, binding of AspP to the cell membrane is not dependent on quorum-sensing autoinducer 2 or glucose availability) [Moran-Zorzano 2008]
Names used in Escherichia coli BL21(DE3): ADP sugar pyrophosphatase [Moran-Zorzano 2008]; AspP [Moran-Zorzano 2008]

References:
[Providenzia 1968] Providenzia, R.; Bass, S.T.; Hansen, R.G. A pyrophosphatase from mammalian tissues specific for derivatives of ADP (1968), Biochim. Biophys. Acta, 167, 199-201.
[Glaser 1967] Glaser, L.; Melo, A.; Paul, R. Uridine diphosphate sugar hydrolase. Purification of enzyme and protein inhibitor (1967), J. Biol. Chem., 242, 1944-1954.
[Melo 1966] Melo, A.; Glaser, L. Nucleotide diphosphate hexose pyrophosphatases (1966), Biochem. Biophys. Res. Commun., 22, 524-531.
[Moreno-Bruna 2001] Moreno-Bruna, B.; Baroja-Fernandez, E.; Munoz, F.J.; Bastarrica-Berasategui, A.; Zandueta-Criado, A.; Rodriguez-Lopez, M.; Lasa, I.; Akazawa, T.; Pozueta-Romero, J. Adenosine diphosphate sugar pyrophosphatase prevents glycogen biosynthesis in Escherichia coli (2001), Proc. Natl. Acad. Sci. USA, 98, 8128-8132.
[Moran-Zorzano 2008] Moran-Zorzano, M.T.; Montero, M.; Munoz, F.J.; Alonso-Casajus, N.; Viale, A.M.; Eydallin, G.; Sesma, M.T.; Baroja-Fernandez, E.; Pozueta-Romero, J. Cytoplasmic Escherichia coli ADP sugar pyrophosphatase binds to cell membranes in response to extracellular signals as the cell population density increases (2008), FEMS Microbiol. Lett., 288, 25-32.